Disease: Urocanase deficiency
KEGG disease H01233
Also called: Urocanic aciduria
Category: Inherited metabolic disorder

Urocanase deficiency is an autosomal recessive disorder of histidine metabolism caused by mutations in the UROC1 gene. It is characterized by mental retardation, urocanic aciduria, and a defective activity of urocanase of the liver. Patients sometimes display ataxia.

Genes:
* UROC1 (urocanate hydratase 1)

Pathways:
* Histidine metabolism (hsa00340)

Networks:
* Histidine metabolism (nt06037)

Classification:
* Human diseases in ICD-11 classification > 05 Endocrine, nutritional or metabolic diseases > Metabolic disorders > Inborn errors of metabolism > 5C50  Inborn errors of amino acid or other organic acid metabolism
* Pathway-based classification of diseases > Amino acid metabolism > nt06037  Histidine metabolism

Cross-references:
* ICD-11: 5C50.21
* MeSH: C536479
* OMIM: 276880

References:
* Espinos C et al. Mutations in the urocanase gene UROC1 are associated with urocanic aciduria. J Med Genet 46:407-11 (2009) doi:10.1136/jmg.2008.060632
* Yoshida T et al. Urocanic aciduria: a defect in the urocanase activity in the liver of a mentally retarded. Tohoku J Exp Med 104:305-12 (1971) PMID:5124677
